Possible Homo sapiens genes, matched automatically to the figure's text: TLR4, TLR7, TLR3, TLR9

Caption: Intestinal immunity and microbiota in gut health. (A) The mucus layer forms the first line of defense in the GI tract to prevent microbial attachment to epithelial cells. (B) Antimicrobial peptides, including defensins, cathelicidins, and C-type lectins, secreted by Paneth cells and other epithelial cells, inhibit microbes. (C) Secretory IgA traps pathogens and toxins in the mucus. Polysaccharide A and butyrate from commensal bacteria promote Treg-mediated anti-inflammatory responses. (D) Pattern recognition receptors like TLRs and NLRs detect microbial-associated molecular patterns. This triggers the immune response pathway involving MyD88, TRIF, MAPK, and NFκB to protect intestinal cells. Activation of these pathways regulates immune responses and inflammation, and the acute immune response protects the intestinal epithelium. However, in the presence of chronic inflammation, this regulation is lost and results in IBD. AMPs: antimicrobial peptides; DAMP: damage-associated molecular pattern; GI: gastrointestinal; IBD: inflammatory bowel disease; IL: interleukin; LPS: lipopolysaccharide; MAPK: mitogen-activated protein kinases; MyD88: myeloid differentiation primary response 88; NLR: NOD-like receptor; PAMP: pathogen-associated molecular pattern; TGF-β: transforming growth factor beta; TLR: Toll-like receptor; Treg: regulatory T; TRIF: TIR-domain-containing adapter-inducing interferon-β. Created in BioRender. Rai, V. (2025) https://BioRender.com/e7t5oem
Paper: Dysbiosis and colorectal cancer: conducive factors, biological and molecular role, and therapeutic prospectives. Gurkaranjot Singh, et al. Explor Target Antitumor Ther. 2025;6(NA). PMC12203119, F2
Pathway figure: Intestinal immunity and microbiota in gut health
